G10694 + 3 H2O <=> G00012 + 3 D-Mannose
KEGG reaction R12479

[Equation]
G10694 + 3 H2O <=> G00012 + 3 D-Mannose

[Compounds]
* H2O (C00001, H2O)
* D-Mannose (C00159, C6H12O6)

[Pathways]
* N-Glycan biosynthesis (map00510)
* Various types of N-glycan biosynthesis (map00513)
* Metabolic pathways (map01100)

[Modules]
* N-glycan precursor trimming (M00073)
* N-glycan biosynthesis, high-mannose type (M00074)

[Enzymes]
* mannosyl-oligosaccharide 1,2-alpha-mannosidase (EC 3.2.1.113)

[Orthologs]
* mannosyl-oligosaccharide alpha-1,2-mannosidase (MAN1A_C, MNS1_2, K01230): human MAN1A2, MAN1B1, MAN1A1, MAN1C1; budding yeast MNL2; Arabidopsis MNS1, MNS2
